Possible Homo sapiens genes, matched automatically to the figure's text: RBM3, CD163, MYD88, TLR4

Caption: Brain protection mechanism of artificial hibernation technology.Acute brain injury can cause dysfunction of ion channels, increase intracellular sodium, promote the production of free radicals and calcium influx, and aggravate neuronal damage. Low temperature can increase the expression levels of RNA binding motif protein 3 (RBM3) and RNA binding protein (CIRP). RBM3 can reduce neuronal loss, protect synapses, reduce cell apoptosis, and promote cell recovery. Overexpressed CIRP can inhibit H2O2 and hypoxia-inducible factor 1α (HIF-1α)-mediated activation of Akt and ERK pathways and inhibit neuronal apoptosis. Acute brain injury can activate microglia and astrocytes, secrete a variety of inflammatory mediators, aggravate neuronal damage, and increase the probability of cerebral vasospasm. Artificial hibernation technology can reduce MyD88-dependent Toll-like receptor (TLR4) signaling pathways, weaken the activation of microglia, and reduce the proinflammatory factors tumor necrosis factor (TNF)-α and interleukin (IL)-1β, and the expression levels of IL-12, IL-23 protein and mRNA, increase the anti-inflammatory factors IL-10, arginase, and CD163. After acute brain injury, the probability of increased reactive oxygen species increases, leading to neuroinflammation, secondary neuronal damage, and even death. Artificial hibernation technology activates Nrf2-ARE signaling pathway, superoxide dismutase, and glutathione peroxidase activities, and reduces oxidative damage. Created using Microsoft PowerPoint.
Paper: Application of artificial hibernation technology in acute brain injury. Xiaoni Wang, et al. Neural Regen Res. 2024 Sep;19(9):1940-1946. PMC11040302, F1
Pathway figure: Application of artificial hibernation technology in acute brain injury
